andrastin A biosynthetic gene cluster from Penicillium roqueforti (MIBiG BGC0001508)

Organism: Penicillium roqueforti (NCBI taxon 5082)
Biosynthetic class: PKS
Locus: KY349137.1
Annotation: completeness unknown, quality questionable.

Compounds
andrastin A: C28H38O7, 486.2618 Da; SMILES [H][C@]12CC[C@@]3(C)[C@@]([H])(C=C(C)[C@@]4(C)C(=O)C(C)=C(O)[C@@]34C(=O)OC)[C@@]1(CC[C@H](OC(C)=O)C2(C)C)C=O; database ids npatlas:NPA013834

Genes, in cluster order
adrA (ART41207.1; 508 aa, - strand): AdrA. predicted role: biosynthetic, additional; domains p450
adrC (ART41208.1; 1452 aa, - strand): AdrC. predicted role: transport
adrD (ART41209.1; 2495 aa, + strand): AdrD. predicted role: biosynthetic; domain order SAT - PKS_KS(Iterative-KS) - PKS_AT - PKS_DH - PP-binding - cMT
adrE (ART41210.1; 336 aa, - strand): AdrE. predicted role: biosynthetic, additional
adrF (ART41211.1; 256 aa, + strand): AdrF. predicted role: biosynthetic, additional
adrG (ART41212.1; 316 aa, - strand): AdrG. predicted role: biosynthetic, additional; domains ubiA
adrH (ART41213.1; 476 aa, - strand): AdrH. predicted role: other
adrI (ART41214.1; 245 aa, - strand): AdrI
adrJ (ART41215.1; 496 aa, - strand): AdrJ. predicted role: biosynthetic, additional; domains Transferase
adrK (ART41216.1; 278 aa, - strand): AdrK

References: PMID 28529508